An enzyme class
Reactions measured:
- H+ + NADPH + O2 + Phenacetin <-> H2O + Ethanol + NADP+ + Acetaminophen
- H+ + NADPH + O2 + Omeprazole <-> Unknown + H2O + NADP+
- H+ + NADPH + O2 + Chlorzoxazone <-> H2O + NADP+ + 6-Hydroxy-chlorzoxazone
- H+ + NADPH + O2 + Flucloxacillin <-> H2O + NADP+ + 5-Hydroxymethylflucloxacillin
- H+ + NADPH + O2 + Diclofenac <-> H2O + NADP+ + 4'-Hydroxydiclofenac
- 2 NADH + H+ + O2 + 2,4,5-Trichlorophenol <-> Cl- + 2 NAD+ + OH- + 2,5-Dichlorohydroquinone
- 2 NADH + H+ + O2 + 2,4,6-Trichlorophenol <-> Cl- + 2 NAD+ + OH- + 2,6-Dichlorohydroquinone
- FADH2 + FADH2-dependent monooxygenase <-> Enzyme-FADH2 complex
- H+ + NADPH + O2 + Geissoschizine <-> 2 H2O + NADP+ + Polyneuridine aldehyde
- H+ + NADPH + O2 + Tetrahydroalstonine <-> 2 H2O + NADP+ + Alstonine
- H+ + NADPH + O2 + Tabersonine <-> H2O + NADP+ + Lochnericine
- Guaiacol + GcoA <-> Enzyme-ligand complex
- 3-Methoxycatechol + GcoA <-> Enzyme-ligand complex
- Anisole + GcoA <-> Enzyme-ligand complex
- Guaethol + GcoA <-> Enzyme-ligand complex
- 2-Methylanisole + GcoA <-> Enzyme-ligand complex
- 4-Hydroxy-3-methoxy-benzaldehyde + GcoA <-> Enzyme-ligand complex
- 2,6-Dimethoxyphenol + GcoA <-> Enzyme-ligand complex
- H+ + NADPH + O2 + 3beta-Hydroxyandrost-5-en-17-one <-> H2O + NADP+ + 3beta,7alpha-Dihydroxyandrost-5-en-17-one
- H+ + NADPH + O2 + Pregnenolone <-> H2O + NADP+ + 7alpha-Hydroxypregnenolone
- H+ + NADPH + O2 + Estradiol-17beta <-> H2O + NADP+ + 7alpha-Hydroxyestradiol
- NADH + H+ + O2 + 4-Hydroxyphenylacetate <-> NAD+ + H2O + 3,4-Dihydroxyphenylacetate

EC 1.14.14, With reduced flavin or flavoprotein as one donor, and incorporation of one atom of oxygen (SABIO-RK enzyme)
Class: Oxidoreductases > Acting on paired donors with incorporation of molecular oxygen > With reduced flavin or flavoprotein as one donor, and incorporation of one atom of oxygen